NLRP4 (NLR family, pyrin domain containing 4)
Signalling relations curated in SPIKE. Organism: Homo sapiens.

Interacts with: CHUK [PMID 12093792]